Type: synthetic organic, approved drug

Targets:
- Guanylyl cyclase, α1β1 [GUCY1A1|GUCY1B1] (activator, activation, selective; human; PMID 11242081, 19089334)
- Guanylyl cyclase, α2β1 [GUCY1A2|GUCY1B1] (activator, activation, selective; human; PMID 11242081, 19089334)

Ligand: riociguat